EC 6.3.2.n3: ISG15--protein ligase

Reaction catalysed:
- ATP + [ISG15] + [protein]-lysine = AMP + diphosphate + [protein]-N-ISGyllysine
Other names: ISG15-conjugating enzyme
Comments:
- The enzyme from human also functions as EC 2.3.2.27.
Class: Ligases (EC 6.-.-.-) > Forming carbon-nitrogen bonds (EC 6.3.-.-) > Acid--amino-acid ligases (peptide synthases) (EC 6.3.2.-)
Pathways recorded on its proteins:
- Protein modification; protein ubiquitination (2)

Swiss-Prot proteins (2 in 2 organisms):
- Homo sapiens (Human): TRIM25 (Q14258)
- Mus musculus (Mouse): Trim25 (Q61510)
